Cucurbitadienol + [Reduced NADPH---hemoprotein reductase] + Oxygen <=> 19-Hydroxycucurbitadienol + [Oxidized NADPH---hemoprotein reductase] + H2O
KEGG reaction R12833

## Equation
Cucurbitadienol + [Reduced NADPH---hemoprotein reductase] + Oxygen <=> 19-Hydroxycucurbitadienol + [Oxidized NADPH---hemoprotein reductase] + H2O

## Compounds
- H2O (C00001, H2O)
- Oxygen (C00007, O2)
- [Reduced NADPH---hemoprotein reductase] (C03024)
- [Oxidized NADPH---hemoprotein reductase] (C03161)
- Cucurbitadienol (C19819, C30H50O)
- 19-Hydroxycucurbitadienol (C22433, C30H50O2)

## Substrate-product pairs
- Cucurbitadienol / 19-Hydroxycucurbitadienol (RC00257)

## Pathways
- Biosynthesis of various alkaloids (map00996)
- Biosynthesis of secondary metabolites (map01110)

## Enzymes
- (EC 1.14.14.-)

## Orthologs
- cucurbitadienol 19-hydroxylase (CYP88L2, K25486)

## Comment
- C19-hydroxylase
